Organism: Homo sapiens

Ligands in cell-cell communication lists:
- GPI (Glucose-6-phosphate isomerase): listed by Qiao 2014
- MIF (Macrophage migration inhibitory factor): listed by Qiao 2014

Receptor: CRY1
Protein name: Cryptochrome-1